Epithelial Mesenchymal Transition leads to metastatic breast cancer
Key event relationship 2614, AOP-Wiki
Upstream event: Epithelial Mesenchymal Transition
Downstream event: metastatic breast cancer

Taxa (evidence): human and other cells in culture (high), human (high)
Life stages: Adult, reproductively mature (moderate)
Sex: Female (high)

Part of:
- DNA damage and mutations leading to Metastatic Breast Cancer (AOP 443)

Description:
Upstream event: Increased, EMT
Downstream event: Metastasis
The described Key Event Relationship (KER) outlines a consequential sequence of events pertaining to cellular transitions and their impact on metastasis. The upstream event is marked by "Increased Epithelial-Mesenchymal Transition (EMT)," signifying an elevation in the occurrence of EMT—a process where epithelial cells transition into a mesenchymal phenotype with increased motility and invasiveness.
The downstream event in this KER is "Metastasis," indicating the spread of cancer cells from the primary tumor site to distant locations in the body. EMT has been recognized as a critical step in the metastatic cascade, as it can equip cancer cells with the traits necessary for invading surrounding tissues, entering the bloodstream, and establishing secondary tumors at distant sites.
This KER underscores the pivotal role of EMT in driving the metastatic potential of cancer cells. The transition from an epithelial to mesenchymal state enhances the ability of cancer cells to navigate through tissues and disseminate to distant locations, contributing to the aggressive nature of metastatic disease. Understanding these relationships is crucial for developing strategies to inhibit metastasis and improve cancer treatment outcomes.

Evidence collection:
With meticulous adherence to OECD guidelines, a rigorous evidence collection approach was employed to validate the Key Event Relationship (KER) "Epithelial-Mesenchymal Transition (EMT) leads to Metastasis in Breast Cancer." Commencing with EMT induction, a comprehensive suite of molecular assays and functional studies was executed to confirm the phenotypic changes associated with EMT. Cellular assays, including changes in cell morphology, EMT marker expression, and migration/invasion capacity, provided direct evidence of the occurrence of EMT, reinforcing mechanistic understanding.
Mechanistic insights were enriched through experiments elucidating the molecular pathways linking EMT to the metastatic process. Functional studies examining alterations in gene expression profiles, signal transduction cascades, and extracellular matrix interactions confirmed the mechanistic basis for EMT's contribution to metastasis.
Validation of the KER was further solidified by investigations employing various breast cancer models, representing different subtypes and genetic backgrounds. Animal studies and in vitro 3D culture systems provided diverse experimental contexts, enhancing the robustness and generalizability of the relationship.
Real-world relevance was established by observing clinical cases where EMT is associated with increased metastatic potential in breast cancer patients. Studies correlating EMT markers with disease progression and metastasis further underscored the implications of this KER. By seamlessly integrating experimental data, mechanistic insights, and relevant clinical findings in line with OECD principles, a substantiated and comprehensive evidence base for the KER "Epithelial-Mesenchymal Transition (EMT) leads to Metastasis in Breast Cancer" was successfully constructed.

Weight of evidence:
The “epithelial–mesenchymal transition” (EMT), a key developmental regulatory program, has been reported to play critical and intricate roles in promoting tumor invasion and metastasis in epithelium-derived carcinomas in recent years. The EMT program allows stationary and polarized epithelial cells, which are connected laterally via several types of junctions and normally interact with the basement membrane via their basal surfaces to maintain apical–basal polarity, to undergo multiple biochemical changes that enable them to disrupt cell–cell adherence, lose apical–basal polarity, dramatically remodel the cytoskeleton, and acquire mesenchymal characteristics such as enhanced migratory capacity, invasiveness, elevated resistance to apoptosis and greatly increased production of ECM components. (Boyer et al., 1993).Some of the cells undergoing EMT have the characteristics of cancer stem cells (CSCs), which are linked to cancer malignancy (Shibue & Weinberg, 2017; Shihori Tanabe, 2015a, 2015b; Tanabe, Aoyagi, Yokozaki, & Sasaki, 2015).Cancer metastasis and cancer therapeutic resistance are linked to the EMT phenomenon (Smith & Bhowmick, 2016; Tanabe, 2013). EMT causes the cell to escape from the basement membrane and metastasize by increasing the production of enzymes that breakdown extracellular matrix components and decreasing adherence to the basement membrane (Smith & Bhowmick, 2016). Therapy resistance is linked to morphological alterations seen during EMT (Smith & Bhowmick, 2016).

Biological plausibility:
Biological Plausibility EMT is marked by a decrease in E-cadherin and β- catenin translocation into the nucleus and an increase in vimentin, fibronectin, and N-cadherin expression (Irani et al., 2018,Tanabe et al., 2016). EMT is a master mechanism in cancer cells that allows them to lose their epithelial characteristics and gain mesenchymal-like qualities. EMT is the most crucial step in initiating metastasis, including metastasis to lymph nodes, because tumour cell movement is a pre-requisite for the metastatic process (Da et al., 2017). Multiple signalling pathways cause cancer cells to lose their cell-to-cell connections and cellular polarity during EMT, increasing their motility and invasive ness (Huang et al., 2017). MMPs cause E-cadherin to be cleaved, which increases tumour cell motility and invasion (Pradella et al., 2017). Invasiveness and medication resistance are linked to the morphological and physiological changes associated with EMT (Shibue & Weinberg, 2017). In initial tumours, EMT-activated carcinoma cells penetrate the surrounding stroma (Shibue & Weinberg, 2017). EMT-activated carcinoma cells interact with the extracellular matrix protein to activate focal adhesion kinase and extracellular signal-related kinase, followed by TGFbeta and canonical and/or noncanonical Wnt pathways to develop cancer stem cell (CSC) traits, which contribute to drug resistance (Shibue & Weinberg, 2017). Drug efflux and cell proliferation are slowed by EMT-associated downregulation of several apoptotic signalling pathways, resulting in general resistance of carcinoma cells to anti-cancer drugs (Shibue & Weinberg, 2017).Snail, an EMT-related transcription factor, promotes the production of the AXL receptor tyrosine kinase, which allows cancer cells to survive by activating AXL signalling when its ligand, growth arrest-specific protein 6 (GAS6), binds to it (Shibue & Weinberg, 2017). EMT-activated cells are resistant to the deadly effects of cytotoxic T cells, which include increased expression of programmed cell death 1 ligand (PD-L1), which binds to the inhibitory immune-checkpoint receptor programmed cell death protein 1 (PD-1) on the cell surface of cytotoxic T cells(Shibue & Weinberg, 2017). The reversing process of EMT, which names as a mesenchymal-epithelial transition (MET), maybe one of the candidates for the anti-cancer therapy, where the plasticity of the cell phenotype is of importance and under investigation (Shibue & Weinberg, 2017).

Empirical evidence:
Incidence concordance
- By inhibiting PUMA (also known as BBC3, encoding Bcl-2-binding component 3) and conferring resistance to p53-mediated apoptosis of hematopoietic progenitors, Slug/Snai2, a ces-1-related zinc finger transcription factor gene, confers resistance to p53-mediated apoptosis of hematopoietic progenitors (Inukai et al., 1999; Shibue & Weinberg, 2017; W.-S. Wu et al., 2005).TGFbeta-1 induced EMT results in the acquisition of cancer stem cell (CSC) like properties by inducing the expression of multiple members of the ATP-binding cassette (ABC) transporter family, which results in doxorubicin resistance (Saxena et al.,2011; Shibue & Weinberg, 2017). (Pirozzi et al., 2011; Shibue & Weinberg, 2017).Cancer metastasis and resistance to dendritic cell-mediated immunotherapy are promoted by snail-driven EMT (Kudo-Saito, Shirako, Takeuchi, & Kawakami, 2009).EMT induced by the zinc finger E-box-binding homeobox (ZEB1) relieves miR-200-mediated repression of programmed cell death 1 ligand (PD-L1) expression, a major inhibitory ligand for the programmed cell death protein (PD-1) immune-checkpoint protein on CD8+ cytotoxic T lymphocytes (CTL), resulting in immunosuppression and metastasis of CD8+ T cells (Chen et al., 2014).
- Wnt signalling is important for embryonic development, and genetic abnormalities in this network have been linked to colorectal cancer(Gujral et al.,2014). The Wnt receptor Frizzled2 (Fzd2) and its ligands Wnt5a/b are enhanced in metastatic liver, lung, colon, and breast cancer cell lines and in high-grade malignancies, and their expression correlates with epithelial-mesenchymal transition markers (EMT)(They created an anti-Fzd2 antibody that decreases tumour growth and metastasis in xenografts by reducing cell migration and invasion(Support for essentiality). Patients with malignancies that exhibit high levels of Fzd2 and Wnt5a/b may benefit from blocking this pathway, according to the researchers.
- In breast, colon, liver, and 186 lung cancer cell lines, researchers discovered a link between Fzd2 and its ligands Wnt5a/b and mesenchymal markers.
- Fzd2 mRNA expression is significantly increased in late stages (stages III and IV) of primary liver and lung cancers compared with normal tissue
- -Fzd2 regulated cell migration.
- - Fzd2 signaling regulates EMT program
- -expression of Fzd2 in Huh7 cells decreased levels of the epithelial markers E-cadherin and Occludin and increased levels of the mesenchymal markers Foxc1 and Vimentin.
- Exposing cells to an inhibitor of Wnt secretion (C59) decreased Stat3 transcriptional activity in FOCUS cells 2- to 4-fold, whereas overexpressing Fzd2 in Huh7 cells increased Stat3 activity 2-fold.
- Cui et al discovered a link between metastasis and the expression of ROR1, a type I receptor tyrosine kinase–like orphan receptor that is expressed throughout embryogenesis and by a variety of malignancies but not by normal postpartum tissues(Cui et al.,2013). ROR1 expression has been linked to the epithelial–mesenchymal transition (EMT), which occurs during embryogenesis and cancer metastasis, according to their findings. Breast adenocarcinomas with high ROR1 expression were more likely to have gene expression profiles consistent with EMT and had greater rates of recurrence and metastasis than those with low ROR1 expression. Suppressing ROR1 expression in metastasis-prone breast cancer cell lines MDA-MB-231, HS-578T, or BT549 decreased expression of proteins associated with EMT (e.g., vimentin, SNAIL-1/2, and ZEB1), increased expression of E-cadherin, epithelial cytokeratins (e.g., CK-19), and tight junction proteins (e.g., ZO-1), and impaired their migration/invasion capacity in vitro.( Support for essentiality)
- -Conversely, transfection of MCF-7 cells to express ROR1 reduced expression of E-cadherin and CK-19, but enhanced the expression of SNAIL-1/2 and vimentin. Treatment of MDA-MB-231 with a monoclonal antibody specific for ROR1 induced downmodulation of vimentin and inhibited cancer cell migration and invasion in vitro and tumor metastasis in vivo.
- ROR1 associates with metastatic cancer phenotypes
- ROR1 is associated with early metastatic relapse in breast adenocarcinoma
- Silencing ROR1 inhibits orthotopic lung metastasis
- Silencing ROR1 inhibits experimental lung and bone metastasis
- An anti-ROR1 antibody inhibits cancer metastasis(Support for essentiality)
- At 37°C, monoclonal antibodies (mAb) specific for ROR1's extracellular domain were created, and one (D10) was chosen to elicit fast downmodulation of surface ROR1 . ROR1 internalisation was observed in MDA-MB-231 cells treated with D10, as determined by confocal microscopy . As measured by flow cytometry with a separate mAb specific for a unique, non–cross-blocking epitope of ROR1, this resulted in a considerable reduction in ROR1 . D10 treatment of MDA-MB-231 reduced cytoplasmic vimentin expression , which was bound to ROR1 in coimmunoprecipitation studies . In vitro, D10 treatment significantly reduced the ability of MDA-MB-231 to migrate and invade . D10 may also be able to stop other ROR1 cancer cell lines from migrating or invading.
- Chen et al investigated the potential function of MDM2 in ovarian cancer SKOV3 cells' EMT and metastasis(Chen et al.,2015).
- Wound-healing and transwell tests were used to mimic MDM2's regulatory effects on cell motility. By displaying the expression levels of epithelial marker E-cadherin as well as critical components of the Smad pathway, the impacts on EMT transition and Smad pathway were explored. The connection of MDM2 expression levels with the stages of 104 ovarian cancer patients was explored using an immunohistochemical assay to assess the clinical relevance of their findings.
- Results show that MDM2 plays a significant role in driving EMT and motility in ovarian SKOV3 cells by promoting the activation of the TGF-b-Smad pathway, which leads to increased snail/slug transcription and a decrease of E-cadherin levels.
- Such induction of EMT is sustained in either E3 ligase-depleted MDM2 or E3 ligase inhibitor HLI-373-treated cells, but is reduced by MDM2 N-terminal deletion, as evidenced by Nutlin-3a, the N-terminal targeting agent's inhibitory effects on EMT. MDM2 expression levels are substantially correlated with ovarian cancer stages, and increased MDM2 expression in combination with TGFB is associated with a bad prognosis and predicts a high risk of ovarian cancer patients.
- This research suggests that MDM2 activates the Smad pathway to promote EMT in ovarian cancer metastasis, and that targeting MDM2's N-terminal can reprogram EMT and limit cancer cell mobility.
- HOXD9, a Hox family member, is involved in cancer growth and metastasis. But, its regulation mechanism at the molecular level particularly in colo rectal cancer (CRC), is mostly unknown.Liu and colleagues used immunofluorescence, immunohistochemistry (IHC), and western blot to examine the levels of HOXD9 protein expression. Colony formation and EdU in-corporation, CCK-8, wound scratch and transwell invasion assays, and animal models were used to determine the in vivo and in vitro roles of HOXD9 in CRC. In CRC, HOXD9 expression was higher than in matched healthy tissues (Liu et al.,2020). High HOXD9 expression has been linked to advanced stages of cancer, tumour differentiation, lymph node metastasis, and other serious invasions, as well as a poor prognosis, according to the American Joint Committee on Cancer (AJCC). In CRC cells, HOXD9 promoted proliferation, motility, and EMT processes in vitro. TGF-1 also stimulated the expression of HOXD9, which was dosage dependent, and HOXD9 downregulation suppressed TGF-1-induced EMT. Through orthotopic implantation, HOXD9 promoted the invasiveness and metastasis of CRC cells in vivo.The ectopic expression of HOXD9 promoted the invasion metastasis in cells of the colorectal tumor by induction of EMT in vitro and vivo.
- Twist1, Snail1, Snail2, ZEB1, and ZEB2 are among a group of transcription factors that have been demonstrated to promote tumour spread by inducing epithelial mesenchymal transition (EMT). However, it is unknown whether these transcription factors activate the EMT program separately or in concert. Twist1 requires direct induction of Snail2 to induce EMT, according to the study by Casas et al. Twist1's capacity to decrease E-cadherin transcription is totally blocked when Snail2 is knocked off. Twist1 induces Snail2 transcription by binding to an evolutionarily conserved E-box on the proximal promoter. Twist1-induced cell invasion and distant metastasis in mice require Snail2 induction. Twist1 and Snail2 expression in human breast cancers are significantly linked.Results of the study by Casas et al show that Twist1 needs to induce Snail2 to suppress the epithelial branch of the EMT program and that Twist1 and Snail2 act together to promote EMT and tumor metastasis in human mammary epithelial cell lines (Casas et al.,2012).
- The basic helix-loop-helix transcription factor AP4/TFAP4/AP-4 is encoded by a c-MYC target gene and is up-regulated in colorectal cancer (CRC) and a variety of other tumour types at the same time as c-MYC. A combination of microarray, genome-wide chromatin immunoprecipitation, next-generation sequencing, and bioinformatic studies were used to characterise AP4 DNA binding and mRNA expression across the genome. Hundreds of AP4 target genes were identified as activated and repressed as a result. SNAIL, E-cadherin/CDH1, OCLN, VIM, FN1, and the Claudins 1, 4, and 7 were among the AP4 target genes, which included markers of stemness (LGR5 and CD44) and epithelial–mesenchymal transition (EMT) such as SNAIL, E-cadherin/CDH1, OCLN, VIM, and FN1. As a result, AP4 activation promoted EMT and increased CRC cell motility and invasion. Down-regulation of AP4 hindered migration and invasion by causing mesenchymal–epithelial transition (Jackstadt et al.,2013).
- EMT, migration, and invasion produced by ectopic expression of c-MYC also needed AP4 induction. Lung metastasis in mice was reduced when AP4 was inhibited in CRC cells. Increased AP4 expression was linked to liver metastases and poor patient survival in primary CRC. These findings point to AP4 as a novel EMT regulator that plays a role in CRC and maybe other carcinomas' metastatic processes.

Uncertainties and inconsistencies:
Whenever cell phenotype plasticity is crucial and under investigation, the reverse of EMT, known as the mesenchymal-epithelial transition (MET), may be one of the prospects for anti-cancer therapy (Shibue & Weinberg, 2017).

Known modulating factors:
In EMT-activated cells, ABC transporters linked to drug resistance are overexpressed (Saxena et al., 2011). In EMT-activated cells, the expression of PD-L1, which binds to PD-1 on cytotoxic T cells, is upregulated, inhibiting cancer immunity and increasing resistance to cancer therapy (Shibue & Weinberg, 2017).

Quantitative understanding:
| Method/ measurement reference | Reliability | Strength of evidence | Assay fit for purpose | Repeatability/ reproducibility | Direct measure
Cell line,humans,Human cell line studies | qRT-PCR,,Luciferase reporter assay ,immunoblotting,immunoprecipitation,cell invasion assay,cell migration assay, bioluminesence imaging,wound healing assay,Wound scratch & Transwell assay, Microarray,Immunofluorescence, Immunohistochemistry | Yes | Strong | Yes | Yes | Yes

Response-response relationship:
TGFbeta and Twist induce EMT by upregulating the expression of EMT markers such Snail, Vimentin, N-cadherin, and ABC transporters like ABCA3, ABCC1, ABCC3, and ABCC10 (Saxena et al., 2011).In the treatment with about 0.3, 3, 30 mM of doxorubicin, human mammary epithelial cells (HMLE) stably expressing Twist, FOXC2 or Snail demonstrate increased cell viability compared to control HMLE, dose-dependently (Saxena et al., 2011).

Time scale:
When Twist/FOXC2/Snail overexpressed HMLE is treated with doxorubicin for 48 hours, cell viability increases compared to control HMLE (Saxena et al., 2011).When Twist or Zeb1 were inhibited with small interference RNA (siRNA), cell viability was reduced relative to control MDAMB231 cells treated with doxorubicin for 48 hours (Saxena et al., 2011).

Feedback loops:
- Understanding the association between EMT and cancer malignancy necessitates further research into the EMT-cancer stem cells (CSC) relationship. Non-CSCs in cancer can spontaneously undergo EMT and dedifferentiate into new CSCs, resulting in tumorigenic potential renewal (Marjanovic, Weinberg, & Chaffer, 2013; Shibue & Weinberg, 2017).The plastic CSC theory demonstrates bidirectional conversions between non-CSCs and CSCs, which could help EMT-activated cells acquire cancer malignancy (Marjanovic et al., 2013).
- Long non-coding RNAs (lncRNAs) play crucial roles in many biological and pathological processes, including tumor metastasis. Kong et al reported a novel lncRNA, LINC01133 that was downregulated by TGF- β, which could inhibit epithelial–mesenchymal transition (EMT) and metastasis in colorectal cancer (CRC) cells (Kong et al.,2016). SRSF6, an alternative splicing factor that interacts directly with LINC01133, was found to enhance EMT and metastasis in CRC cells even when LINC01133 was not present. The study also found that the EMT process in CRC cells was regulated by LINC01133 in the presence of SRSF6. In vivo, the ability of LINC01133 to prevent metastasis was confirmed. Furthermore, clinical data revealed that LINC01133 expression was favourably correlated with E-cadherin and negatively correlated with Vimentin, and that low LIINC01133 expression in tumours was associated with poor CRC survival. These findings show that LINC01133, by directly binding to SRSF6 as a target mimic and inhibiting EMT and metastasis, could be used as a predictive biomarker and an effective target for anti-metastasis therapy in CRC.
- MiR-148a inhibited Met expression directly by binding to its 30-UTR, according to Zhang et al's findings. Furthermore, reintroducing miR-148a reduced the nuclear accumulation of Snail, a transcription factor that promotes EMT, by inhibiting Met's downstream signalling, such as activating phosphorylation of AKT-Ser473 and inhibitory phosphorylation of GSK-3b-Ser9 (Zhang et al.,2015). MiR-148a, when combined, may suppress hepatoma cell EMT and metastasis by adversely regulating Met/Snail signalling.

Taxonomic applicability:
EMT induces cancer invasion, metastasis (Homo sapiens)(P. Zhang et al., 2015).
EMT is related to cancer drug resistance in MCF-7 human breast cancer cells (Homo sapiens)(B. Du & Shim, 2016).

References:
- BOYER, B., & THIERY, J. P. (1993). Epithelium‐mesenchyme interconversion as example of epithelial plasticity. Apmis, 101(1‐6), 257-268.
Chen, S. P., Liu, B. X., Xu, J., Pei, X. F., Liao, Y. J., Yuan, F., & Zheng, F. (2015). MiR-449a suppresses the epithelial-mesenchymal transition and metastasis of hepatocellular carcinoma by multiple targets. BMC cancer, 15(1), 1-13.
- Cui, B., Zhang, S., Chen, L., Yu, J., Widhopf, G. F., Fecteau, J. F., ... & Kipps, T. J. (2013). Targeting ROR1 inhibits epithelial–mesenchymal transition and metastasis. Cancer research, 73(12), 3649-3660.
Chen, Y., Wang, D. D., Wu, Y. P., Su, D., Zhou, T. Y., Gai, R. H., ... & Yang, B. (2017). MDM2 promotes epithelial–mesenchymal transition and metastasis of ovarian cancer SKOV3 cells. British journal of cancer, 117(8), 1192-1201..
- Casas, E., Kim, J., Bendesky, A., Ohno-Machado, L., Wolfe, C. J., & Yang, J. (2011). Snail2 is an essential mediator of Twist1-induced epithelial mesenchymal transition and metastasis. Cancer research, 71(1), 245-254.
- Chen, L., Mai, W., Chen, M., Hu, J., Zhuo, Z., Lei, X., ... & Zhang, D. (2017). Arenobufagin inhibits prostate cancer epithelial-mesenchymal transition and metastasis by down-regulating β-catenin. Pharmacological research, 123, 130-142.
Chen, L., Gibbons, D. L., Goswami, S., Cortez, M. A., Ahn, Y. H., Byers, L. A., ... & Qin, F. X. F. (2014). Metastasis is regulated via microRNA-200/ZEB1 axis control of tumour cell PD-L1 expression and intratumoral immunosuppression. Nature communications, 5(1), 1-12.
Da, C., Wu, K., Yue, C., Bai, P., Wang, R., Wang, G., ... & Hou, P. (2017). N-cadherin promotes thyroid tumorigenesis through modulating major signaling pathways. Oncotarget, 8(5), 8131.
Du, B., & Shim, J. S. (2016). Targeting epithelial–mesenchymal transition (EMT) to overcome drug resistance in cancer. Molecules, 21(7), 965.
- Gao, J., Yang, Y., Qiu, R., Zhang, K., Teng, X., Liu, R., & Wang, Y. (2018). Proteomic analysis of the OGT interactome: novel links to epithelial–mesenchymal transition and metastasis of cervical cancer. Carcinogenesis, 39(10), 1222-1234.
- Gumireddy, K., Li, A., Gimotty, P. A., Klein-Szanto, A. J., Showe, L. C., Katsaros, D., ... & Huang, Q. (2009). KLF17 is a negative regulator of epithelial–mesenchymal transition and metastasis in breast cancer. Nature cell biology, 11(11), 1297-1304.
- Gujral, T. S., Chan, M., Peshkin, L., Sorger, P. K., Kirschner, M. W., & MacBeath, G. (2014). A noncanonical Frizzled2 pathway regulates epithelial-mesenchymal transition and metastasis. Cell, 159(4), 844-856.
Huang, Y., Zhao, M., Xu, H., Wang, K., Fu, Z., Jiang, Y., & Yao, Z. (2014). RASAL2 down-regulation in ovarian cancer promotes epithelial-mesenchymal transition and metastasis. Oncotarget, 5(16), 6734.
- Huang, R., & Zong, X. (2017). Aberrant cancer metabolism in epithelial–mesenchymal transition and cancer metastasis: Mechanisms in cancer progression. Critical reviews in oncology/hematology, 115, 13-22.
- Inukai, T., Inoue, A., Kurosawa, H., Goi, K., Shinjyo, T., Ozawa, K., ... & Look, A. T. (1999). SLUG, a ces-1-related zinc finger transcription factor gene with antiapoptotic activity, is a downstream target of the E2A-HLF oncoprotein. Molecular cell, 4(3), 343-352.
- Irani, S., & Dehghan, A. (2018). The expression and functional significance of vascular endothelial-cadherin, CD44, and vimentin in oral squamous cell carcinoma. Journal of International Society of Preventive & Community Dentistry, 8(2), 110.
- Jackstadt, R., Röh, S., Neumann, J., Jung, P., Hoffmann, R., Horst, D., ... & Hermeking, H. (2013). AP4 is a mediator of epithelial–mesenchymal transition and metastasis in colorectal cancer. Journal of Experimental Medicine, 210(7), 1331-1350.
- Kong, J., Sun, W., Li, C., Wan, L., Wang, S., Wu, Y., ... & Lai, M. (2016). Long non-coding RNA LINC01133 inhibits epithelial–mesenchymal transition and metastasis in colorectal cancer by interacting with SRSF6. Cancer letters, 380(2), 476-484.
- Kudo-Saito, C., Shirako, H., Takeuchi, T., & Kawakami, Y. (2009). Cancer metastasis is accelerated through immunosuppression during Snail-induced EMT of cancer cells. Cancer cell, 15(3), 195-206.
- Liang, Y. J., Wang, Q. Y., Zhou, C. X., Yin, Q. Q., He, M., Yu, X. T., ... & Zhao, Q. (2013). MiR-124 targets Slug to regulate epithelial–mesenchymal transition and metastasis of breast cancer. Carcinogenesis, 34(3), 713-722.
- Liu, Y., Wang, G., Yang, Y., Mei, Z., Liang, Z., Cui, A., ... & Cui, L. (2016). Increased TEAD4 expression and nuclear localization in colorectal cancer promote epithelial–mesenchymal transition and metastasis in a YAP-independent manner. Oncogene, 35(21), 2789-2800.
Liu, M., Xiao, Y., Tang, W., Li, J., Hong, L., Dai, W., ... & Xiang, L. (2020). HOXD9 promote epithelial‐mesenchymal transition and metastasis in colorectal carcinoma. Cancer medicine, 9(11), 3932-3943.
Marjanovic, N. D., Weinberg, R. A., & Chaffer, C. L. (2013). Cell plasticity and heterogeneity in cancer. Clinical chemistry, 59(1), 168-179.
- Pirozzi, G., Tirino, V., Camerlingo, R., Franco, R., La Rocca, A., Liguori, E., ... & Rocco, G. (2011). Epithelial to mesenchymal transition by TGFβ-1 induction increases stemness characteristics in primary non small cell lung cancer cell line. PloS one, 6(6), e21548.
- Pradella, D., Naro, C., Sette, C., & Ghigna, C. (2017). EMT and stemness: flexible processes tuned by alternative splicing in development and cancer progression. Molecular cancer, 16(1), 1-19.
- Sarkar, T. R., Battula, V. L., Werden, S. J., Vijay, G. V., Ramirez-Peña, E. Q., Taube, J. H., ... & Mani, S. A. (2015). GD3 synthase regulates epithelial–mesenchymal transition and metastasis in breast cancer. Oncogene, 34(23), 2958-2967.
- Saxena, M., Stephens, M. A., Pathak, H., & Rangarajan, A. (2011). Transcription factors that mediate epithelial–mesenchymal transition lead to multidrug resistance by upregulating ABC transporters. Cell death & disease, 2(7), e179-e179.
- Shibue, T., & Weinberg, R. A. (2017). EMT, CSCs, and drug resistance: the mechanistic link and clinical implications. Nature reviews Clinical oncology, 14(10), 611-629.
- Shiota, M., Zardan, A., Takeuchi, A., Kumano, M., Beraldi, E., Naito, S., ... & Gleave, M. E. (2012). Clusterin mediates TGF-β–induced epithelial–mesenchymal transition and metastasis via Twist1 in prostate cancer cells. Cancer research, 72(20), 5261-5272.
- Smith, B. N., & Bhowmick, N. A. (2016). Role of EMT in metastasis and therapy resistance. Journal of clinical medicine, 5(2), 17.
- Tanabe, S. (2013). Perspectives of gene combinations in phenotype presentation. World journal of stem cells, 5(3), 61.
- Tanabe, S. (2015). Origin of cells and network information. World journal of stem cells, 7(3), 535.
- Tanabe, S. (2015). Signaling involved in stem cell reprogramming and differentiation. World journal of stem cells, 7(7), 992.
- Tanabe, S., Aoyagi, K., Yokozaki, H., & Sasaki, H. (2016). Regulation of CTNNB1 signaling in gastric cancer and stem cells. World journal of gastrointestinal oncology, 8(8), 592–598.
- Tanabe, S., Aoyagi, K., Yokozaki, H., & Sasaki, H. (2015). Regulated genes in mesenchymal stem cells and gastric cancer. World journal of stem cells, 7(1), 208.
- Wang, L., Tong, X., Zhou, Z., Wang, S., Lei, Z., Zhang, T., ... & Zhang, H. T. (2018). Circular RNA hsa_circ_0008305 (circPTK2) inhibits TGF-β-induced epithelial-mesenchymal transition and metastasis by controlling TIF1γ in non-small cell lung cancer. Molecular cancer, 17(1), 1-18.
- Wu, W. S., Heinrichs, S., Xu, D., Garrison, S. P., Zambetti, G. P., Adams, J. M., & Look, A. T. (2005). Slug antagonizes p53-mediated apoptosis of hematopoietic progenitors by repressing puma. Cell, 123(4), 641-653.
- Yu, C. P., Yu, S., Shi, L., Wang, S., Li, Z. X., Wang, Y. H., ... & Liang, J. (2017). FoxM1 promotes epithelial-mesenchymal transition of hepatocellular carcinoma by targeting Snai1. Molecular medicine reports, 16(4), 5181-5188.
- Yu, J., Lei, R., Zhuang, X., Li, X., Li, G., Lev, S., ... & Hu, G. (2016). MicroRNA-182 targets SMAD7 to potentiate TGFβ-induced epithelial-mesenchymal transition and metastasis of cancer cells. Nature communications, 7(1), 1-12.
- Yue, B., Song, C., Yang, L., Cui, R., Cheng, X., Zhang, Z., & Zhao, G. (2019). METTL3-mediated N6-methyladenosine modification is critical for epithelial-mesenchymal transition and metastasis of gastric cancer. Molecular cancer, 18(1), 1-15.
- Zhang, P., Sun, Y., & Ma, L. (2015). ZEB1: at the crossroads of epithelial-mesenchymal transition, metastasis and therapy resistance. Cell cycle, 14(4), 481-487.
- Zhang, J. P., Zeng, C., Xu, L., Gong, J., Fang, J. H., & Zhuang, S. M. (2014). MicroRNA-148a suppresses the epithelial–mesenchymal transition and metastasis of hepatoma cells by targeting Met/Snail signaling. Oncogene, 33(31), 4069-4076.
- Zhang, W., Shi, X., Peng, Y., Wu, M., Zhang, P., Xie, R., ... & Wang, J. (2015). HIF-1α promotes epithelial-mesenchymal transition and metastasis through direct regulation of ZEB1 in colorectal cancer. PloS one, 10(6), e0129603.